Organism: Actinobacillus pleuropneumoniae serotype 3 (strain JL03)

Member: 2-succinyl-5-enolpyruvyl-6-hydroxy-3-cyclohexene-1-carboxylate synthase, gene menD (APJL_1785), UniProt B0BSH8, EC 2.2.1.9
  isochorismate + 2-oxoglutarate + H(+) = 5-enolpyruvoyl-6-hydroxy-2-succinyl-cyclohex-3-ene-1-carboxylate + CO2 [RHEA:25593]
  Cofactors: Mg(2+), Mn(2+), thiamine diphosphate
  Function: Catalyzes the thiamine diphosphate-dependent decarboxylation of 2-oxoglutarate and the subsequent addition of the resulting succinic semialdehyde-thiamine pyrophosphate anion to isochorismate to yield 2-succinyl-5-enolpyruvyl-6-hydroxy-3-cyclohexene-1-carboxylate (SEPHCHC).
  Evidence for the pathway: by sequence model

Pathway: menaquinone biosynthesis (quinol/quinone metabolism) in Actinobacillus pleuropneumoniae serotype 3 (strain JL03).
